Pathway: L-isoleucine biosynthesis
Organism: Shewanella sp. (strain MR-7)

Class: Amino-acid biosynthesis

Sub-pathway: L-isoleucine from 2-oxobutanoate
Step 3 of 4: Dihydroxy-acid dehydratase, gene ilvD (Shewmr7_3662), UniProt Q0HQG3, EC 4.2.1.9
  (2R)-2,3-dihydroxy-3-methylbutanoate => 3-methyl-2-oxobutanoate + H2O [RHEA:24809]
  (2R,3R)-2,3-dihydroxy-3-methylpentanoate => (S)-3-methyl-2-oxopentanoate + H2O [RHEA:27694]
  Cofactors: [2Fe-2S] cluster, Mg(2+)
  Evidence for the pathway: by sequence model
